Thiocyanate degradation pathway (EAWAG Biocatalysis/Biodegradation Database)

Thiocyanate is one of the major constituents of waste water from factories for the gasification of coal, where various by-products are formed during the production of gas for fuel, coke, and substances for chemical industries. Cyanide is usually converted to thiocyanate by the addition reaction of sulfur since thiocyanate is less toxic than cyanide. The resultant thiocyanate is then treated to an activated sludge process, where microbes degrade this substance.
Thiobacillus thioparus, which is a chemolithoautotrophic sulfur bacterium, can obtain energy by degradation of thiocyanate. Thiocyanate hydrolase, a newly found enzyme from Thiobacillus thioparus catalyzes the conversion of thiocyanate to carbonyl sulfide and ammonia. A model for the sequential reaction steps for thiocyanate hydrolase was presented, which involves four intermediates (Katayama et al., 1992).
Carbonyl sulfide can be reduced by nitrogenase to carbon monoxide in Azotobacter vinelandii. The FeMo cofactor of nitrogenase's molybdenum-iron protein was proposed to participate in this reaction, which may involve two intermediates (Seefeldt et al., 1995).
In addition, carbon disulfide can be oxidized to carbonyl sulfide by an oxygenase in P. denitrificans. This process could be analogous to that seen in rat liver, in which carbon disulfide is oxidized by a P-450-containing NADPH-monoxygenase to produce monothiocarbonate (hydrated COS), rather than free COS itself, and "active sulfur" [S].
Carbon monoxide can be oxidized to carbon dioxide by methane monooxygenase in Methylococcus capsulatus, by carbon monoxide oxygenase in Pseudomonas aeruginosa, and by carbon monoxide dehydrogenase in many microbes.
Thiocyanate can also be utilized by the heterotrophic bacterium 26B. Thiocyanate is hydrolyzed to cyanate and sulfide by an inducible enzyme in reaction A. Cyanate is hydrolyzed further to carbon dioxide and ammonia by cyanase. Cyanase activity in isolate 26B is also inducible and has been shown to hydrolyze cyanate under anaerobic conditions. Sulfide is oxidized to produce tetrathionate via the formation of thiosulfate. The ability to convert thiosulfate to tetrathionate is constitutive in reactions B and C. No further oxidation of tetrathionate occurred in a variety of heterotrophic bacteria. However, in T. tepidarius, thiosulfate can be oxidized to sulfate with the obligatory formation of tetrathionate as an intermediate.
For other organosulfide metabolisms, see Dimethyl Sulfoxide & Organosulfide Cycle pathway.
The following is a text-format Phenanthrene pathway map. Organisms which can initiate the pathway are given, but other organisms may also carry out later steps. Follow the links for more information on compounds or reactions.
Organisms known to start this pathway: Azotobacter vinelandii; Methylococcus capsulatus; Paracoccus denitrificans; Pseudomonas aeruginosa; Thiobacillus thioparus THI 115.

Reactions in order from the starting compound:
1. Thiocyanate ([S-]C#N) + H+ + H2O => Carbonyl sulfide (O=C=S) + NH3; catalysed by thiocyanate hydrolase (EC 3.5.5.8); reference: Katayama Y, Narahara Y, Inoue Y, Amano F, Kanagawa T, Kuraishi H. J Biol Chem (1992) 267(13): 9170-5.
2. Thiocyanate ([S-]C#N) + H2O => Cyanate ([O-]C#N) + Sulfide ([S--]) + 2H+; catalysed by no enzyme named; reference: Stratford J, Dias AE, Knowles CJ. Microbiology (1994) 140 ( Pt 10): 2657-62.
3. Carbon disulfide (S=C=S) + NADH + H+ + O2 => Carbonyl sulfide (O=C=S) + [S] + H2O + NAD+; catalysed by carbon disulfide oxygenase (EC 1.14.13.-); reference: Jordan SL, McDonald IR, Kraczkiewicz-Dowjat AJ, Kelly DP, Rainey FA, Murrell JC, Wood AP. Arch Microbiol (1997) 168(3): 225-36.
4. Carbonyl sulfide (O=C=S) + 2H+ + 2e- => Carbon Monoxide ([C-]#[O+]) + H2S; catalysed by nitrogenase (EC 1.18.6.1); reference: Seefeldt LC, Rasche ME, Ensign SA. Biochemistry (1995) 34(16): 5382-9.
5. Cyanate ([O-]C#N) + HCO3- + H+ + H+ => Carbon Dioxide (O=C=O) + CO2 + NH3 + CO2; catalysed by cyanase (EC 4.2.1.104); via [Carbamate]; reference: Stratford J, Dias AE, Knowles CJ. Microbiology (1994) 140 ( Pt 10): 2657-62.
6. Sulfide ([S--]) + 3O2 => Thiosulfate ([O-]S([S-])(=O)=O); catalysed by no enzyme named; reference: Stratford J, Dias AE, Knowles CJ. Microbiology (1994) 140 ( Pt 10): 2657-62.
7. Carbon Monoxide ([C-]#[O+]) + O2 + NADH + H+ => Carbon Dioxide (O=C=O) + NAD+ + H2O; catalysed by soluble methane monooxygenase (EC 1.14.13.25); reference: Colby J, Dalton H. Biochem J (1978) 171(2): 461-8.
8. Carbon Monoxide ([C-]#[O+]) + H2O => Carbon Dioxide (O=C=O) + 2H+ + 2e-; catalysed by carbon monoxide oxygenase (EC 1.2.2.4); reference: Timkovich R, Thrasher JS. Biochemistry (1988) 27(14): 5383-8.
9. Carbon Monoxide ([C-]#[O+]) + H2O => Carbon Dioxide (O=C=O) + 2H+ + 2e-; catalysed by carbon monoxide dehydrogenase (EC 1.2.99.2); reference: Eggen RI, Geerling AC, Jetten MS, de Vos WM. J Biol Chem (1991) 266(11): 6883-7.
10. Thiosulfate ([O-]S([S-])(=O)=O) => Tetrathionate ([O-]S(=O)(=O)SSS([O-])(=O)=O) + 2e-; catalysed by no enzyme named; reference: Stratford J, Dias AE, Knowles CJ. Microbiology (1994) 140 ( Pt 10): 2657-62.

Text map:
         |--------------------------------------| |-----------------|
           Thiocyanate       Carbon disulfide         Thiocyanate
           Paracoccus            Isolate 26B
          denitrificans             |
             THI 115                |                      |
                |                   |                      |
                |                   |                      | A
                | thiocyanate       | carbon               |
                | hydrolase         | disulfide            |
                |                   | oxygenase            |
                |                   |              +-------+-------+
                |                   |              |               |
                +---------+---------+              v               v
                          |                     Cyanate    +    Sulfide
                          |                        |               |
                          |                        |               |
                          v                        | cyanase       |
                  Carbonyl sulfide                 |               | B
               Azotobacter vinelandii              |               |
                          |                        |               |
                          |                        v               v
                          | carbonyl             Carbon       Thiosulfate
                          | sulfide              dioxide           |
                          | nitrogenase                            |
                          |                                        |
                          |                                        | C
                          |                                        |
                          v                   from the             |
                   Carbon monoxide <--------- Trichloroethylene    |
               Methylococcus capsulatus       Pathway              |
                Pseudomonas aeruginosa                             v
                          |                                  Tetrathionate
                          |
                          | methane monooxygenase or
                          | carbon monoxide oxygenase or
                          | carbon monoxide dehydrogenase
                          |
                          |
                          |
                          v
                       Carbon
                       dioxide